The Proton-translocating Transhydrogenase (PTH) Family (TC 3.D.2)

Transporter Classification Database family. Class 3: Primary Active Transporters; subclass 3.D: Oxidoreduction-driven transporters.

Membrane-associated dimeric proton-translocating, nicotinamide nucleotide transhydrogenases (PTHs; EC 1.6.1.1) catalyze transmembrane translocation of one proton per hydride transferred between NADH and NADP (Jackson et al., 1999; Weston et al., 2002). PTHs are found in some bacteria and in mitochondria from all major groups of eukaryotes. Complete sequences are available from animals, fungi, protozoans and bacteria. Homologues are not present in archaea, in S. cerevisiae and in several bacteria for which complete genomes have been sequenced (Studley et al., 1999). A3-d strcuture is available for a bacterial PTH, and the structures and mechanisms of these proteins have been reviewed (Zhang et al. 2017).

PTH enzymes or enzyme complexes consist of dimers of 1 polypeptide chain (e.g., human PTH), 2 polypeptide chains (e.g., E. coli PTH) or 3 polypeptide chains (e.g., R. rubrum PTH), but all PTH monomers are of about 1000 residues and are homologous throughout their lengths (Hatefi and Yamaguchi, 1996; Yamaguchi and Hatefi, 1994). The animal proteins consist of a hydrophilic N-terminal NAD/NADH-binding domain, a central hydrophobic transmembrane domain of up to 14 transmembrane α-helical spanners, and a C-terminal hydrophilic NADP/NADPH-binding domain. In E. coli, the PTH has been shown to have 13 TMSs, four in the α-subunit and 9 in the β-subunit (Meuller and Rydström, 1999). The C-terminus of the α-subunit and the N-terminus of the β-subunit face the cytosol and periplasm, respectively. The NAD-binding domains are homologous to those of bacterial alanine dehydrogenases and fungal saccharopine dehydrogenases (Studley et al., 1999). The proton-translocation pathway of the PTHs is provided by the central transmembrane domain (Bizouarn et al., 2000, 2002). These enzymes catalyze direct hydride transfer between NAD(H) and NADP(H) in a reaction that is tightly coupled to the transmembrane translocation of a single proton. An imposed proton motive force shifts the equilibrium of the otherwise fully reversible reaction towards NADPH formation (Hatefi and Yamaguchi, 1996; Yamaguchi and Hatefi, 1994). The binding of the 'wrong' nucleotides (NAD+ and NADH instead of NADP+ and NADPH) to the dIII site may lead to slip: proton translocation without change in the nucleotide redox state (Huxley et al., 2011).

3-Dimensional structures of PTH complexed with nucleotide binding components as well as a variety of biochemical and biophysical studies indicate that the dihydronicotinamide ring of NADH can move from a distal position relative to the nicotinamide ring of NADP+ to a proximal position. The movement might be responsible for gating hydride transfer during proton translocation (Cotton et al., 2001; Johansson et al., 2005; Mather et al., 2004; Prasad et al., 1999, 2002; Sedelnikova et al., 2000; Sundaresan et al., 2003; 2005; White et al., 2000). Many mechanistic features are established (Bizouarn et al., 2002; Jackson et al., 2002; Pinheiro et al., 2001; van Boxel et al., 2003). X-ray structural analyses suggest that the two catalytic sites alternate during catalysis. Mutations that inhibit dimerization inhibit NADH binding and greatly lower catalytic activity (Obiozo et al., 2007).

Three invariant amino acids, Arg-127, Asp-135, and Ser-138, in the NAD(H)-binding site of Rhodospirillum rubrum transhydrogenase have been mutated. In each mutant, turnover by the intact enzyme was strongly inhibited. Stopped-flow experiments showed that inhibition results from a block in the steps associated with hydride transfer. Mutation of Asp-135 and Ser-138 had no effect on the binding affinity of either NAD+ or NADH, but mutation of Arg-127 led to much weaker binding of NADH and slightly weaker binding of NAD+. X-ray structures showed that their effects were restricted to the locality of the bound NAD(H). The results were consistent with the suggestion that in the wild-type protein, movement of the Arg-127 side chain, and its hydrogen bonding to Asp-135 and Ser-138, stabilizes the dihydronicotinamide of NADH in the proximal position for hydride transfer (Brondijk et al., 2006; Pedersen et al., 2008).

NADPH/NADP+ homeostasis is critical for countering oxidative stress in cells, and nicotinamide nucleotide transhydrogenase (TH) couples the pmf to the generation of NADPH. Leung et al. 2015 presented the 2.8 Å crystal structure of the transmembrane proton channel domain of TH from Thermus thermophilus (TC# 3.D.2.2.2), and the 6.9 Å crystal structure of the entire enzyme (holo-TH). The membrane domain crystallized as a symmetrical dimer, with each protomer containing a putative proton channel. The holo-TH is a highly asymmetric dimer with the NADPH-binding domain (dIII) in two different orientations. This unusual arrangement suggests a catalytic mechanism in which the two copies of dIII alternatively function in proton translocation and hydride transfer (Leung et al. 2015).

The generalized transport reaction catalyzed by members of the PTH family is:

NADP+ + NADH + H+ (out) NADPH + NAD+ + H+ (in).